Source: MetaCyc pathway diagram

Processes:
1. 2 a 1,2-diacyl-3-O-(β-D-galactopyranosyl)-sn-glycerol => a 1,2-diacyl-3-O-[β-D-galactosyl-(1→6)-β-D-galactosyl]-sn-glycerol + a 1,2-diacyl-sn-glycerol
   catalysed by: GGGT [chloroplast outer membrane]
2. a 1,2-diacyl-3-O-[β-D-galactosyl-(1→6)-β-D-galactosyl]-sn-glycerol + a 1,2-diacyl-3-O-(β-D-galactopyranosyl)-sn-glycerol => a trigalactosyldiacylglycerol + a 1,2-diacyl-sn-glycerol
   catalysed by: GGGT [chloroplast outer membrane]
3. a 1,2-diacyl-3-O-(β-D-galactopyranosyl)-sn-glycerol + a trigalactosyldiacylglycerol => a tetragalactosyldiacylglycerol + a 1,2-diacyl-sn-glycerol
   catalysed by: GGGT [chloroplast outer membrane]
4. UDP-α-D-galactose + a 1,2-diacyl-sn-glycerol => H+ + a 1,2-diacyl-3-O-(β-D-galactopyranosyl)-sn-glycerol + UDP
   catalysed by: UDP-galactose:DAG galactosyltransferase [chloroplast outer membrane]; monogalactosyldiacylglycerol synthase; UDP-galactose:DAG galactosyltransferase [chloroplast inner membrane]
5. a 1,2-diacyl-3-O-(β-D-galactopyranosyl)-sn-glycerol + UDP-α-D-galactose => an α,β-digalactosyldiacylglycerol + H+ + UDP
   catalysed by: DgdA; UDP-galactose:MGDG galactosyltransferase [chloroplast outer membrane]

The pathway described above is: galactolipid biosynthesis I

Identifier: PWY-401
